Reaction: (S)-beta-bisabolene (MNXM1371458) = (S)-beta-macrocarpene (MNXM4209)
Mass and charge balanced.

The same reaction in each source database:
- KEGG: (S)-beta-Bisabolene <=> (S)-beta-Macrocarpene
- MetaCyc: (S)-beta-bisabolene => (S)-beta-macrocarpene
- Rhea: (S)-beta-bisabolene = (S)-beta-macrocarpene
- ModelSEED: beta-Bisabolene = (S)-beta-Macrocarpene

Names: (S)-beta-macrocarpene lyase (decyclizing); (S)-beta-macrocarpene synthase; R09625; TPS11; TPS6
EC numbers: 5.5.1.17 ((S)-beta-macrocarpene synthase)
Source identifiers: KEGG R09625, MetaCyc RXN-11903, Rhea 28282, ModelSEED rxn16467
MetaNetX MNXR113040
